 IGVH mutations in chronic lymphocytic leukemia. (SBML model, repository KevinJChen/cellcollective) (part 2 of 2)

Publication: PMID 26088082

BACKGROUND: Chronic lymphocytic leukemia (CLL) is an incurable malignancy of mature B-lymphocytes, characterized as being a heterogeneous disease with variable clinical manifestation and survival. Mutational statuses of rearranged immunoglobulin heavy chain variable (IGVH) genes has been consider one of the most important prognostic factors in CLL, but despite of its proven value to predict the course of the disease, the regulatory programs and biological mechanisms responsible for the differences in clinical behavior are poorly understood. METHODS: In this study, (i) we performed differential gene expression analysis between the IGVH statuses using multiple and independent CLL cohorts in microarrays platforms, based on this information, (ii) we constructed a simplified protein-protein interaction (PPI) network and (iii) investigated its structure and critical genes. This provided the basis to (iv) develop a Boolean model, (v) infer biological regulatory mechanism and (vi) performed perturbation simulations in order to analyze the network in dynamic state. RESULTS: The result of topological analysis and the Boolean model showed that the transcriptional relationships of IGVH mutational status were determined by specific regulatory proteins (PTEN, FOS, EGR1, TNF, TGFBR3, IFGR2 and LPL). The dynamics of the network was controlled by attractors whose genes were involved in multiple and diverse signaling pathways, which may suggest a variety of mechanisms related with progression occurring over time in the disease. The overexpression of FOS and TNF fixed the fate of the system as they can activate important genes implicated in the regulation of process of adhesion, apoptosis, immune response, cell proliferation and other signaling pathways related with cancer. CONCLUSION: The differences in prognosis prediction of the IGVH mutational status are related with several regulatory hubs that determine the dynamic of the system.

- SELP: symbol S_71; initial 0; levels 0-1. Gene ID: 6403 P-Selectin Gene: SELP UniProt ID: P16109 SELP is a receptor that mediates the interaction between activated endothelial cells/platelets with leukocytes. SELP binds to carbohydrates on neutrophils and monocytes and is Ca(2+) dependent.
- ANXA2: symbol S_72; initial 0; levels 0-1. Gene ID: 302 Annexin A2 pseudogene 1 UniProt ID: A6NMY6 Gene: ANXA2P2 ANXA2 is a calcium- regulated membrane-binding protein. ANXA2's affinity for calcium is hightened by anionic phospholipids. ANXA2 is suspected to interact with cellular G-protein signaling pathways.
- LMNA: symbol S_73; initial 0; levels 0-1. Lamin A/C Gene ID: 4000 Gene: LMNA UniProt ID: P02545 Lamins are a part of the nuclear lamina a fibrous layer of the inner nuclear membrane. LMNA is thought to offer a framework for the nuclear envelope and may interact with chromatic.
- APOBEC3G: symbol S_74; initial 0; levels 0-1. Gene ID: 60489 Apolipoprotein B mRNA editing enzyme, catalytic polypeptide-like 3G Gene: APOBEC3G UniProt ID: Q9HC16 APOBEC3G is a cytidine deaminase that mediates innate resistance to retroviral infections by activating G-to-A hypermutation in the newly senthesized viral DNA.
- MYLK: symbol S_75; initial 0; levels 0-1. Gene ID: 4638 Myosin light chain kinase Gene: MYLK UniProt ID: Q15746 MYLK is suspected to mediate smooth muscle contraction via the phosphorylation of myosin light chain (MLC). In the nervous system, MYLK plays a role in regulating the growth and initiation of astrocytic processes and in trasmitter release at synapses.
- FCER2: symbol S_76; initial 0; levels 0-1. Gene ID: 2208 Fc fragment of IgE, low affinity II, receptor for (CD23) Gene: FCER2 UniProt ID: P06734 FCER2 plays an important role in B-cell differentiation and IgE production.
- AEBP1: symbol S_77; initial 0; levels 0-1. Gene ID: 165 AE binding protein 1 UniProt ID: Q8IUX7 Gene: AEBP1 AEBP1 is a suspected positive regulator for MAP-kinase activity in adipocytes. This leads to the enhanced adipocyte proliferation and reduced adipocyte differentiation. AEBP1 may also promote phosphorylation and degradation of I- kappa-B-alpha (NFKBIA), thus positively regulating NF-kappa-B activity in macrophages.
- CAV1: symbol S_78; initial 0; levels 0-1. Gene ID: 857 Caveolin 1, caveolae protein Gene: CAV1 UniProt ID: Q03135 CAV1 is a predicted scaffold protein within caveolar membranes. CAV1 interacts with G-protein alpha subunits directs and can regulate their activity.
- MGAT5: symbol S_79; initial 0; levels 0-1. Mannosyl (alpha-1,6-)-glycoprotein beta-1,6-N-acetyl-glucosaminyltransferase Gene ID: 4249 Gene: MGAT5 UniProt ID: Q09328 MGAT5 is a vitol enzyme in the regulation of biosynthesis of glycoprotein oligosaccharides and catalyzes the addition of N-acetylglucosamine to oligosaccharides.
- RFC5: symbol S_80; initial 0; levels 0-1. Gene ID: 5985 Replication factor C (activator 1) 5 Gene: RFC5 UniProt ID: P40937 Accessory proteins PCNA (proliferating cell nuclear antigen) and activator 1 are needed for the elongation of primed DNA by DNA polymerase delta and epsilon.
- SELL: symbol S_81; initial 0; levels 0-1. Gene ID: 6402 L-Selectin Gene: SELL UniProt ID: P14151 L-selectin is a cell surface adhesion protein that mediates the adhesion of lymphocytes to endothelial cells.
- PLD1: symbol S_82; initial 0; levels 0-1. phospholipase D1, phosphatidylcholine-specific Gene ID: 5337 Gene: PLD1 UniProt ID: Q13393 PLD1 has been suggested to play a role in numerous cellular pathways including signal transduction, membrane trafficking, and in regulating mitosis.
- HIST2H2AA3: symbol S_83; initial 0; levels 0-1. Gene ID: 8337 Histone cluster 2, H2aa3 Gene: HIST2H2AA3 UniProt ID: Q6FI13 HIST2H2AA3 is a core component of the nucleosome.
- SIAH1: symbol S_84; initial 0; levels 0-1. Seven in absentia homolog 1 Gene ID: 6477 Gene: SIAH1 UniProt ID: Q8IUQ4 SIAH1 is an E3 ubiquitin-protein ligase that instigates ubiquitin-mediated proteasomal degradation of target proteins.
- TGFBR3: symbol S_85; initial 0; levels 0-1. Gene ID: 7049 Transforming growth factor beta receptor type 3 Gene: TGFBR3 UniProt ID: Q03167 A decrease in TGFBR3 expression has been noted in various cancers.
- FGFR1: symbol S_86; initial 0; levels 0-1. FGFR1 is a receptor for FGF23 when KL is present. Gene ID: 2260 Fibroblast growth factor receptor 1 Gene: FGFR1 UniProt ID: P11362
- RRM1: symbol S_87; initial 0; levels 0-1. Gene ID: 6240 Ribonucleotide reductase M1 Gene: RUNX1 UniProt ID: Q01196 RRM1 catalyzes the biosynthesis from ribonucleotides to the corresponding deoxyribonucleotides, thus providing the needed precursors for DNA synthesis.
- CCL5: symbol S_88; initial 0; levels 0-1. Gene ID: 6352 Chemokine (C-C motif) ligand 5 Gene: CCR5 UniProt ID: P51681 Gene 26088082 CCL5 is a chemoattractant for blood monocytes, memory T-helper cells, and eosinophins. This in turn causes basophils to release histamine and activates eosinophils.
- MAP4K4: symbol S_89; initial 0; levels 0-1. Gene ID: 9448 Mitogen-activated protein kinase kinase kinase kinase 4 Gene: MAP4K4 UniProt ID: O95819 MAP4K4 is a serine/threonine kinase that is suspected to regulate the cell's response to environmental stress and cytokines such as TNF-alpha.
- AKT3: symbol S_90; initial 0; levels 0-1. Gene ID: 10000 Protein kinase B, gamma UniProt ID: Q9Y243 Gene: AKT3 AKT3 is a predicted regulator of cell survival and is capable of phosphorylating a variety of proteins.
- PTEN: symbol S_91; initial 0; levels 0-1. Gene ID: 5728 phosphatase and tensin homolog Gene: PTEN UniProt ID: P60484 PTEN is a tumor suppressor gene that acts as a dual-specificity protein phosphatase as well as a lipid phosphatase.

Logical rules
- IFNGR2: level 1 if S_38 = 1; otherwise 0
   inputs: TNF (activates)
   TNF activates IFNGR2.
- LPL: level 1 if S_50 = 1 and not (S_38 = 1); otherwise 0
   inputs: FOS (activates), TNF (inhibits)
   TNF inhibits LPL. FOS activates LPL.
- APLP2: level 1 if S_29 = 1; otherwise 0
   inputs: APP (activates)
   APP activates APLP2.
- RUNX3: level 1 if not (S_65 = 1); otherwise 0
   inputs: EZH2 (inhibits)
   EZH2 inhibits RUNX3.
- NAB1: level 1 if S_67 = 1; otherwise 0
   inputs: EGR1 (activates)
   EGR1 activates NAB1.
- PCNA: level 1 if S_19 = 1 and S_9 = 1 and not (S_80 = 1); otherwise 0
   inputs: CSDA (activates), HSP90AA1 (activates), RFC5 (inhibits)
   RFC5 inhibits PCNA. CSDA with HSP90AA1 activates PCNA.
- FYN: level 1 if S_7 = 1; otherwise 0
   inputs: FYN (activates)
   FNY activates FYN.
- MIF: level 1 if S_34 = 1 and S_38 = 1 and S_1 = 1; otherwise 0
   inputs: CD74 (activates), TNF (activates), IFNGR2 (activates)
   CD74 with IFNGR2 and TNF activates MIF.
- HSP90AA1: level 1 if S_9 = 1; otherwise 0
   inputs: HSP90AA1 (activates)
   HSP90AA1 activates HSP90AA1.
- PRKCA: level 1 if S_85 = 1 and S_25 = 1; otherwise 0
   inputs: TGFBR3 (activates), AKAP12 (activates)
   TGFBR3 with AKAP12 activates PRKCA.
- CREM: level 1 if S_11 = 1; otherwise 0
   inputs: CREM (activates)
   CREM activates CREM.
- MYL9: level 1 if S_75 = 1; otherwise 0
   inputs: MYLK (activates)
   MYLK activates MYL9.
- PRF1: level 1 if S_4 = 1 or S_38 = 1 and S_4 = 1; otherwise 0
   inputs: RUNX3 (activates), TNF (activates)
   RUNX3 or TNF with RUNX3 activates PRF1.
- H2AFX: level 1 if S_15 = 1; otherwise 0
   inputs: CASP3 (activates)
   CASP3 activates H2AFX.
- CASP3: level 1 if S_38 = 1 and not (S_47 = 1) and not (S_53 = 1); otherwise 0
   inputs: CTSB (inhibits), TNF (activates), IGF1R (inhibits)
   TNF activates CASP3 with CTSB and IGF1R are inactive.
- MARCKS: level 1 if not (S_10 = 1); otherwise 0
   inputs: PRKCA (inhibits)
   PRKCA inhibits MARCKS.
- ADM: level 1 if S_9 = 1 or S_38 = 1 and S_9 = 1; otherwise 0
   inputs: HSP90AA1 (activates), TNF (activates)
   HSP90AA1 or TNF in conjunction with HSP0AA1 activates ADM.
- CD63: level 1 if S_71 = 1; otherwise 0
   inputs: SELP (activates)
   SELP activates CD63.
- CSDA: level 1 if S_19 = 1; otherwise 0
   inputs: CSDA (activates)
   CSDA activates CSDA.
- HDAC9: level 1 if S_55 = 1 and not (S_60 = 1); otherwise 0
   inputs: SKI (inhibits), NCOR2 (activates)
   SKI inhibits HDAC9. NCOR2 activates HDAC9.
- ILK: level 1 if not (S_50 = 1); otherwise 0
   inputs: FOS (inhibits)
   FOS inhibits ILK.
- FRK: level 1 if S_22 = 1; otherwise 0
   inputs: FRK (activates)
   FRK activates FRK.
- CHST2: level 1 if S_23 = 1; otherwise 0
   inputs: CHST2 (activates)
   CHST2 activates CHST2.
- HIST1H3H: level 1 if not (S_83 = 1); otherwise 0
   inputs: HIST2H2AA3 (inhibits)
   HIST2H2AA3 inhibits HIST1H3H.
- AKAP12: level 1 if S_38 = 1; otherwise 0
   inputs: TNF (activates)
   TNF activates AKAP12.
- CCND2: level 1 if S_72 = 1 and not (S_91 = 1); otherwise 0
   inputs: ANXA2 (activates), PTEN (inhibits)
   ANXA2 activates CCND2 when PTEN is inactive.
- NOTCH2: level 1 if S_38 = 1; otherwise 0
   inputs: TNF (activates)
   TNF activates NOTCH2.
- TCF3: level 1 if S_28 = 1; otherwise 0
   inputs: TCF3 (activates)
   TCF3 activates TCF3.
- APP: level 1 if S_7 = 1 and not (S_34 = 1) or S_7 = 1 and S_38 = 1 and S_1 = 1 and not (S_34 = 1) or S_1 = 1 and S_38 = 1; otherwise 0
   inputs: CD74 (inhibits), FYN (activates), TNF (activates), IFNGR2 (activates)
   FYN with TNF and IFNGR2, FYN, or IFNGR2 with TNF activates APP. CD74 inhibits APP.
- CNR1: level 1 if S_30 = 1; otherwise 0
   inputs: CNR1 (activates)
   CNR1 activates CNR1.
- BMI1: level 1 if S_31 = 1; otherwise 0
   inputs: BMI1 (activates)
   BMI1 activates BMI1.
- CD70: level 1 if S_38 = 1; otherwise 0
   inputs: TNF (activates)
   TNF activates CD70.
- LIG1: level 1 if S_6 = 1; otherwise 0
   inputs: PCNA (activates)
   PCNA activates LIG1.
- CD74: level 1 if S_34 = 1; otherwise 0
   inputs: CD74 (activates)
   CD74 activates CD74.
- DPP4: level 1 if S_38 = 1; otherwise 0
   inputs: TNF (activates)
   TNF activates DPP4.
- JAK1: level 1 if S_1 = 1 and S_41 = 1 and S_58 = 1 and not (S_20 = 1); otherwise 0
   inputs: HDAC9 (inhibits), IL7 (activates), IFNGR2 (activates), IL10RA (activates)
   IFNGR2 with IL10RA and IL7 activates JAK1. HDAC9 inhibits JAK1.
- TNFRSF1B: level 1 if S_37 = 1; otherwise 0
   inputs: TNFRSF1B (activates)
   TNFRSF1B activates TNFRSF1B.
- TNF: level 1 if S_2 = 1; otherwise 0
   inputs: LPL (activates)
   LPL activates TNF.
- CUL5: level 1 if S_39 = 1; otherwise 0
   inputs: CUL5 (activates)
   CUL5 activates CUL5.
- AICDA: level 1 if S_68 = 1 and S_9 = 1 and not (S_46 = 1) or S_9 = 1; otherwise 0
   inputs: CD79A (inhibits), HSP90AA1 (activates), CD27 (activates)
   CD27 activates AICDA when HSP90AA1 is active. HSP90AA1 activates AICDA. CD79A is a negative regulator of CD79A.
- IL7: level 1 if S_38 = 1 or S_1 = 1 and S_38 = 1; otherwise 0
   inputs: TNF (activates), IFNGR2 (activates)
   TNF or IFNGR2 with TNF activates IL7.
- AFF1: level 1 if not (S_84 = 1); otherwise 0
   inputs: SIAH1 (inhibits)
   SIAH1 inhibits AFF1.
- CSNK2A2: level 1 if S_43 = 1; otherwise 0
   inputs: CSNK2A2 (activates)
   CSNK2A2 activates CSNK2A2.
- VDR: level 1 if S_10 = 1 and not (S_55 = 1); otherwise 0
   inputs: NCOR2 (inhibits), PRKCA (activates)
   PRKCA activates VDR when NCOR2 is inactive.
- HSP90B1: level 1 if not (S_1 = 1); otherwise 0
   inputs: IFNGR2 (inhibits)
   IFNGR2 inhibits HSP90B1.
- CD79A: level 1 if S_28 = 1 and S_66 = 1; otherwise 0
   inputs: CD86 (activates), TCF3 (activates)
   TCF3 with CD86 activates CD79A.
- CTSB: level 1 if S_78 = 1; otherwise 0
   inputs: CAV1 (activates)
   CAV1 activates CTSB.
- PAX3: level 1 if S_56 = 1 and not (S_85 = 1); otherwise 0
   inputs: TGFBR3 (inhibits), PTCH1 (activates)
   PTCH1 activates PAX3. TGRBR3 inhibits PAX3.
- BLNK: level 1 if S_46 = 1; otherwise 0
   inputs: CD79A (activates)
   CD79A activates BLNK.
- FOS: level 1 if S_17 = 1 and S_38 = 1 and S_73 = 1 and S_59 = 1 and not (S_36 = 1) or S_30 = 1 and S_17 = 1 and S_38 = 1 and S_73 = 1 and S_59 = 1 and S_6 = 1 and not (S_36 = 1 or S_11 = 1); otherwise 0
   inputs: JAK1 (inhibits), CNR1 (activates), ADM (activates), TNF (activates), CREM (inhibits), LMNA (activates), MAP2K6 (activates), PCNA (activates)
   ADM in conjunction with LMNA, MAP2K6, and TNF activate FOS. CREM or JAK1 inhibits FOS. CNR1 in conjunction with LMNA, MAP2K6, PCNA, ADM, and TNF activate FOS.
- CD81: level 1 if S_51 = 1; otherwise 0
   inputs: CD81 (activates)
   CD81 activates CD81.
- GSK3B: level 1 if S_52 = 1; otherwise 0
   inputs: GSK3B (activates)
   GSK3B activates GSK3B.
- IGF1R: level 1 if S_67 = 1 and S_78 = 1; otherwise 0
   inputs: EGR1 (activates), CAV1 (activates)
   EGR1 with CAV1 activates IGF1R.
- EED: level 1 if S_54 = 1; otherwise 0
   inputs: EED (activates)
   EED activates EED.
- NCOR2: level 1 if S_38 = 1; otherwise 0
   inputs: TNF (activates)
   TNF activates NCOR2.
- PTCH1: level 1 if S_86 = 1; otherwise 0
   inputs: FGFR1 (activates)
   FGFR1 activates PTCH1.
- ALOX5: level 1 if S_85 = 1 and S_67 = 1 or S_67 = 1; otherwise 0
   inputs: EGR1 (activates), TGFBR3 (activates)
   EGR1 or TGFBR3 with EGR1 activates ALOX5.
- IL10RA: level 1 if S_58 = 1; otherwise 0
   inputs: IL10RA (activates)
   IL10RA activates IL10RA.
- MAP2K6: level 1 if S_88 = 1; otherwise 0
   inputs: CCL5 (activates)
   CCL5 activates MAP2K6.
- SKI: level 1 if S_60 = 1; otherwise 0
   inputs: SKI (activates)
   SKI activates SKI.
- INPP5D: level 1 if S_53 = 1 and S_85 = 1 or S_85 = 1; otherwise 0
   inputs: TGFBR3 (activates), IGF1R (activates)
   TGFBR3 or IGF1R with TGFBR3 activates INPP5D.
- NFE2L2: level 1 if S_38 = 1 and not (S_52 = 1); otherwise 0
   inputs: TNF (activates), GSK3B (inhibits)
   GSK3B inhibits NFE2L2. TNF activates NFE2L2.
- LGALS1: level 1 if S_85 = 1; otherwise 0
   inputs: TGFBR3 (activates)
   TGFBR3 activates LGALS1.
- CD69: level 1 if S_38 = 1 and S_51 = 1; otherwise 0
   inputs: TNF (activates), CD81 (activates)
   TNF with CD81 activates CD69.
- EZH2: level 1 if S_54 = 1 and not (S_20 = 1) or not (S_54 = 1 or S_20 = 1); otherwise 0
   inputs: EED (activates), HDAC9 (inhibits)
   HDAC9 inhibits EZH2. EED activates EZH2.
- CD86: level 1 if not (S_37 = 1); otherwise 0
   inputs: TNFRSF1B (inhibits)
   TNFRSF1B inhibits CD86.
- EGR1: level 1 if S_30 = 1 and S_85 = 1 and S_77 = 1 and not (S_5 = 1 or S_20 = 1); otherwise 0
   inputs: CNR1 (activates), TGFBR3 (activates), HDAC9 (inhibits), AEBP1 (activates), NAB1 (inhibits)
   HDAC9 inhibitS EGR1. CNR1 in conjunction with AEBP1 and TGFBR3 activates EGR1. NAB1 inhibits EGR1.
- CD27: level 1 if not (S_13 = 1); otherwise 0
   inputs: PRF1 (inhibits)
   PRF1 inhibits CD27.
- RPS6KA5: level 1 if S_38 = 1; otherwise 0
   inputs: TNF (activates)
   TNF activates RPS6KA5.
- OGT: level 1 if S_53 = 1; otherwise 0
   inputs: IGF1R (activates)
   IGR1R activates OGT.
- SELP: level 1 if S_79 = 1 and S_38 = 1; otherwise 0
   inputs: MGAT5 (activates), TNF (activates)
   MGAT5 with TNF activates SELP.
- ANXA2: level 1 if S_72 = 1; otherwise 0
   inputs: ANXA2 (activates)
   ANXA2 activates ANXA2.
- LMNA: level 1 if S_73 = 1; otherwise 0
   inputs: LMNA (activates)
   LMNA activates LMNA.
- APOBEC3G: level 1 if S_1 = 1 and not (S_39 = 1) or not (S_1 = 1 or S_39 = 1); otherwise 0
   inputs: IFNGR2 (activates), CUL5 (inhibits)
   CUL5 or IFNGR2 with CUL5 inhibits APOBEC3G.
- MYLK: level 1 if S_38 = 1; otherwise 0
   inputs: TNF (activates)
   TNF activates MYLK.
- FCER2: level 1 if S_27 = 1; otherwise 0
   inputs: NOTCH2 (activates)
   NOTCH2 activates FCER2.
- AEBP1: level 1 if S_85 = 1; otherwise 0
   inputs: TGFBR3 (activates)
   TGFBR3 activates AEBP1.
- CAV1: level 1 if S_85 = 1 and S_10 = 1 or S_10 = 1; otherwise 0
   inputs: TGFBR3 (activates), PRKCA (activates)
   PRKCA or TGFBR3 with PRKCA activates CAV1.
- MGAT5: level 1 if not (S_63 = 1); otherwise 0
   inputs: LGALS1 (inhibits)
   LGALS1 inhibits MGAT5.
- RFC5: level 1 if S_80 = 1; otherwise 0
   inputs: RFC5 (activates)
   RFC5 activates RFC5.
- SELL: level 1 if S_23 = 1 and S_1 = 1; otherwise 0
   inputs: CHST2 (activates), IFNGR2 (activates)
   CHST2 with IFNGR2 activates SELL.
- PLD1: level 1 if S_10 = 1 and S_29 = 1; otherwise 0
   inputs: APP (activates), PRKCA (activates)
   PRKCA with APP activates PLD1.
- HIST2H2AA3: level 1 if not (S_20 = 1); otherwise 0
   inputs: HDAC9 (inhibits)
   HDAC9 inhibits HIST2H2AA3.
- SIAH1: level 1 if S_84 = 1; otherwise 0
   inputs: SIAH1 (activates)
   SIAH1 activates SIAH1.
- TGFBR3: level 1 if S_85 = 1; otherwise 0
   inputs: TGFBR3 (activates)
   TGFBR3 activates TGFBR3.
- FGFR1: level 1 if S_86 = 1; otherwise 0
   inputs: FGFR1 (activates)
   FGFR1 activates FGFR1.
- RRM1: level 1 if S_87 = 1; otherwise 0
   inputs: RRM1 (activates)
   RRM1 activates RRM1.
- CCL5: level 1 if S_1 = 1 and not (S_50 = 1); otherwise 0
   inputs: FOS (inhibits), IFNGR2 (activates)
   IFNGR2 iactivates CCL5 when FOS is inactive.
- MAP4K4: level 1 if S_38 = 1; otherwise 0
   inputs: TNF (activates)
   TNF activates MAP4K4.
- AKT3: level 1 if S_53 = 1 and not (S_91 = 1); otherwise 0
   inputs: IGF1R (activates), PTEN (inhibits)
   IGF1R activates AKT3 when PTEN is inactive.
- PTEN: level 1 if S_67 = 1 and S_87 = 1 and S_21 = 1 and S_31 = 1 and S_22 = 1 and S_61 = 1 and not (S_85 = 1 or S_31 = 1 or S_77 = 1) or S_22 = 1 and S_87 = 1 and S_67 = 1 and S_21 = 1 and S_31 = 1 and S_38 = 1 and S_1 = 1 and S_61 = 1 and not (S_85 = 1 or S_43 = 1 or S_31 = 1 or S_77 = 1 or S_17 = 1); otherwise 0
   inputs: RRM1 (activates), EGR1 (activates), ILK (activates), TGFBR3 (inhibits), ADM (inhibits), CSNK2A2 (inhibits), BMI1 (dual effect), TNF (activates), AEBP1 (inhibits), IFNGR2 (activates), FRK (activates), INPP5D (activates)
   TGFBR3, ADM, AEBP1, BMI1, and CSNK2A2 are negative regulators for PTEN. FRK in conjunction with ILK, BMI1, IFNGR2, RRM1, TNF, INPP5D, and EGR1 activates PTEN. EGR1 in conjunction with INPP5D, RRM1, ILK, BMI1, and FRK activates PTEN.